# GcvA regulon

Organism: Proteus mirabilis HI4320
Source: RegPrecise 3
Regulator type: Transcription factor
Regulation mode: dual
Size: 4 genes in 2 operons
Method: comparative genomics reconstruction; positions are relative to the first gene's start codon

Regulated operons:
- gcvA. Site: ATAAAAAAAACTAAT at -66 (score 5.4). Genes: gcvA (PMI2301): Glycine cleavage system transcriptional activator GcvA.
- gcvT-gcvH-gcvP. Site: CTGAAAAAATCTAAT at -427 (score 5). Genes: gcvT (PMI2021): Aminomethyltransferase (glycine cleavage system T protein) (EC 2.1.2.10); gcvH (PMI2020): Glycine cleavage system H protein; gcvP (PMI2019): Glycine dehydrogenase [decarboxylating] (glycine cleavage system P protein) (EC 1.4.4.2).

Biological process: Glycine metabolism
Effector: Glycine
Regulator family: LysR
Regulator locus tag: PMI2301
Regulog: GcvA - Enterobacteriales
